Mechanism of MAPK inhibitor-induced resistance in melanoma and its reversal with inhibition of mTOR catalytic activity
Counteracting oxidative phosphorylation-mediated resistance of melanomas to MAPK pathway inhibition. Jennifer L McQuade, et al. Mol Cell Oncol. 2015 Jul-Sep;2(3):e991610. PMC4905309, Figure 1

Mechanism of MAPK inhibitor-induced resistance in melanoma and its reversal with inhibition of mTOR catalytic activity. (A) Activated RAS/RAF/MEK/ERK MAPK pathway in NRAS- and BRAF-mutant melanomas promotes cell proliferation (Prolif) in conjunction with the PI3K/AKT/mTOR pathway. Both pathways may exert homeostatic control over MITF levels by regulating its post-translational modification and nuclear (green) levels. Transcription of MITF may be regulated by PGC1α, independent of the MAPK pathway. (B) In MAPKi-resistant melanomas, inhibition of activated MAPK pathway by a BRAFV600 inhibitor (BRAFi) or a MEK inhibitor (MEKi) increases nuclear levels of MITF, which in turn induces the expression of PGC1α, an activator of mitochondrial regulatory genes (Mito Reg Genes), resulting in elevated oxidative phosphorylation (OxPhos) represented by blue mitochondria. These inhibitors also activate MITF transcription by an unknown (?) mechanism. Elevated OxPhos inhibits mitochondrial apoptotic pathways and prevents BRAFi/MEKi-induced cell death. (C) An mTOR catalytic inhibitor (mTOR1/2i) that inhibits both complexes I and II of mTOR decreases nuclear levels of MITF and inactivates BRAFi/MEKi-induced PGC1α expression. This sensitizes melanoma cells to BRAFi/MEKi-induced cell death. In the above schematics, continuous lines represent direct effects; discontinuous lines, indirect effects; thick lines and bold font, increased activity; red and purple colors, BRAFi/MEKi- and mTOR1/2i-induced effects, respectively.
